NEDD8 (neural precursor cell expressed, developmentally down-regulated 8)
Signalling relations curated in SPIKE. Organism: Homo sapiens.

- Member of: CSA (complex)
- Downstream: NEDD8 activates (+) CUL2 by neddylation [Petroski 2005, PMID 15688063] [Tateishi 2001, PMID 11696557]
- Downstream: NEDD8 inhibits (-) the regulation of CUL4A by CAND1 by neddylation, acting on CUL4A [Hannah 2009, PMID 19231300]
- Interacts with: CAV1 (Y2H) [PMID 17145710]; BTRC (IP) [PMID 17318178]; TRAF6 (Y2H) [PMID 17145710]; TFE3 (Y2H) [PMID 17145710, 17353931]; CAMSAP2 (IP) [PMID 16713569]; FTSJ1 (Y2H) [PMID 17145710]; RPS20 [PMID 18274552]; VHL (Y2H) [PMID 17145710, 17353931]; UCHL1 (IP) [PMID 16169070]; UCHL3 (IP) [PMID 16713569]; UBC [PMID 19782077]; NAE1 (Y2H) [PMID 17145710]; NUB1 (Y2H) [PMID 12816948]; RPS7 [PMID 18274552]; RPS3 [PMID 18274552]; MAGED1 (Y2H) [PMID 17145710, 17353931]; RPL11 [PMID 18274552]; RPL7 [PMID 18274552]; SENP8 (Y2H) [PMID 17145710]; ATG5 (Y2H) [PMID 17145710]; FBXO4 (Y2H) [PMID 17145710, 17353931]; CUL1 (IP) [PMID 17318178]; CDK2 (Y2H) [PMID 17145710, 17353931]; UBE2M (Y2H) [PMID 17145710]